# S4a-S4a:*-C1a:C1a+O1d+O1d-C1a+O3c+O3c
KEGG reaction class RC03442 (atom-type changes at the reaction centre, the different atoms and the matched atoms)

## Substrate-product pairs
Dimethyl sulfone / Methanesulfinic acid

## Reactions
Dimethyl sulfone + Reduced FMN + Oxygen <=> Methanesulfinic acid + Formaldehyde + FMN + H2O (R11457)
